Regulon: SO1393 regulon
Organism: Shewanella oneidensis MR-1
Source: RegPrecise 3
Regulator type: Transcription factor
Regulation mode: repressor
Size: 2 genes in 2 operons
Method: comparative genomics reconstruction; positions are relative to the first gene's start codon
Regulator family: TetR
Regulator locus tag: SO_1393
Regulog: SO1393 - Shewanellaceae

Regulated operons:
- SO1392. Sites: AGTAGACAAATCAGTCTACT at -203 (score 6.6); TACAGACAAATCTGTCTACT at -165 (score 5.1). Genes: SO1392 (SO_1392): hypothetical HPP domain-containing protein.
- SO1393. Sites: AGTAGACAGATTTGTCTGTA at -129 (score 5.1); AGTAGACTGATTTGTCTACT at -91 (score 6.6). Genes: SO1393 (SO_1393): Transcriptional regulator, TetR family.
